SERPINB4 (serpin peptidase inhibitor, clade B (ovalbumin), member 4)
Signalling relations curated in SPIKE. Organism: Homo sapiens.

Interacts with: CTSS (IP) [PMID 16189514]; USF2 (Y2H) [PMID 17145710, 17353931]; TNFRSF1B [PMID 14743216]